CTRG_03710 regulon
Candida tropicalis MYA 3404, YEASTRACT+

Systematic name: CTRG_03710
Product: alkaline-responsive transcriptional regulator
Targets: 2 genes: 0 with DNA binding evidence, 2 with expression evidence, 0 with both
Sign: positive means that the factor raises the gene's expression

RT-PCR - wt vs TF mutant (indirect evidence; PMID 29030879). Strain MYA-3404. Condition: Growth on Lee's GlcNAc medium, pH 4, 6h-8h, 25.C. Genes negatively regulated (1):
CTRG_04296

RT-PCR - wt vs TF mutant (indirect evidence; PMID 29030879). Strain MYA-3404. Condition: Growth on Lee's GlcNAc medium, pH 6.8, 6h-8h, 25.C. Genes negatively regulated (1):
CTRG_04296

RT-PCR - wt vs TF mutant (indirect evidence; PMID 29030879). Strain MYA-3404. Condition: Growth on Lee's GlcNAc medium, pH 8.5, 6h-8h, 25.C. Genes negatively regulated (1):
CTRG_04296

RT-PCR - wt vs TF mutant (indirect evidence; PMID 29030879). Strain MYA-3404. Condition: Growth on Lee's GlcNAc medium, pH 6.8, 6h-8h, 25.C. Genes positively regulated (1):
CTRG_03942

RT-PCR - wt vs TF mutant (indirect evidence; PMID 29030879). Strain MYA-3404. Condition: Growth on Lee's GlcNAc medium, pH 8.5, 6h-8h, 25.C. Genes positively regulated (1):
CTRG_03942
